# Megalomicin C1
KEGG compound C11987

Properties
- Formula: C48H84N2O17
- Exact mass: 960.5770
- Mol weight: 961.18

Reactions
- Megalomicin A <=> Megalomicin C1 (R06504)

Pathways
- Biosynthesis of 12-, 14- and 16-membered macrolides (map00522)
- Biosynthesis of secondary metabolites (map01110)

Classification
- Lipids > PK  Polyketides > PK04 Macrolides and lactone polyketides

Cross-references
- CAS: 49669-76-3
- PubChem: 14148
- LIPIDMAPS: LMPK04000028
